antalid biosynthetic gene cluster from Polyangium spumosum (MIBiG BGC0001235)

Organism: Polyangium spumosum (NCBI taxon 889282)
Biosynthetic class: NRPS, Type I; PKS
Locus: KU245058.1
Annotation: completeness unknown, quality questionable.

Compounds
antalid: C28H37N3O5S, 527.2454 Da; SMILES CC[C@H](O)C[C@H]1OC(=O)[C@@H](CC2=CC=CC=C2)NC(=O)C2=CSC(=N2)[C@@H](NC(=O)\C(C)=C\[C@H]1C)C(C)C; database ids npatlas:NPA017475

Genes, in cluster order
ANI24095.1 (291 aa, - strand): hypothetical protein
ANI24096.1 (1181 aa, + strand): FAD-dependent oxidoreductase
ANI24097.1 (324 aa, + strand): hypothetical protein
ANI24098.1 (261 aa, + strand): serin protease inhibitor protein
antA (ANI24099.1; 6640 aa, + strand): polyketide synthase. predicted role: biosynthetic; domain order PKS_PP - PKS_KS(Hybrid-KS) - PKS_AT - PKS_AT - PKS_PP - PKS_KS(Modular-KS) - PKS_AT - PKS_KR - ACP - PKS_KS(Modular-KS) - PKS_AT - PKS_DH2 - PKS_KR - PKS_PP - PKS_KS(Hybrid-KS) - PKS_AT - PKS_DH - PKS_KR - PKS_PP
antB (ANI24100.1; 4521 aa, + strand): nonribosomal peptide synthetase. predicted role: biosynthetic; domain order Condensation_LCL - AMP-binding - PCP - Heterocyclization - AMP-binding - PP-binding - Condensation_LCL - AMP-binding - PCP - Epimerization - TIGR01720 - Condensation_DCL
ANI24101.1 (806 aa, - strand): TonB-dependent siderophore receptor family protein
ANI24102.1 (304 aa, + strand): hypothetical protein
ANI24103.1 (936 aa, + strand): pyruvate phosphate dikinase. predicted role: biosynthetic, additional; domains PPDK_N
ANI24104.1 (303 aa, + strand): acetyltransferase
ANI24105.1 (304 aa, - strand): protein kinase domain protein. predicted role: other

Assembly line
Modules named Unk have no recorded position, so they may be out of order or listed twice.
Module Unk01 on antB (NRPS type1): adenylation selecting valine [Structure-based inference [PMID 27220069]]
Module Unk02 on antB (NRPS type1): adenylation selecting cysteine [Structure-based inference; Sequence-based prediction]
Module Unk03 on antB (NRPS type1): adenylation selecting phenylalanine [Structure-based inference [PMID 27220069]]

References: PMID 27220069